CETP
Type: protein
Organism: Homo sapiens
Identifier: P11597
Protein name: Cholesteryl ester transfer protein

Curated causal relations that act on it:
2-methylpropanethioic acid S-[2-[[[1-(2-ethylbutyl)cyclohexyl]-oxomethyl]amino]phenyl] ester (chemical) down-regulates CETP by chemical inhibition.
  Evidence (Other; Homo sapiens; Selleck)

Anacetrapib (chemical) down-regulates CETP by chemical inhibition.
  Evidence (Other; Homo sapiens; Selleck)